Organism: Pseudomonas aeruginosa (strain UCBPP-PA14)

Member: 8-amino-7-oxononanoate synthase, gene bioF (PA14_06510), UniProt Q02TR5, EC 2.3.1.47
  6-carboxyhexanoyl-[ACP] + L-alanine + H(+) = (8S)-8-amino-7-oxononanoate + holo-[ACP] + CO2 [RHEA:42288]
  Cofactors: pyridoxal 5'-phosphate
  Function: Catalyzes the decarboxylative condensation of pimeloyl-[acyl-carrier protein] and L-alanine to produce 8-amino-7-oxononanoate (AON), [acyl-carrier protein], and carbon dioxide.
  Evidence for the pathway: by sequence model

Sub-pathway: biotin from 7,8-diaminononanoate
Step 1 of 2: ATP-dependent dethiobiotin synthetase BioD, gene bioD (PA14_06570), UniProt Q02TR2, EC 6.3.3.3
  (7R,8S)-7,8-diammoniononanoate + CO2 + ATP = (4R,5S)-dethiobiotin + ADP + phosphate + 3 H(+) [RHEA:15805]
  Cofactors: Mg(2+)
  Location: Cytoplasm
  Evidence for the pathway: by sequence model
Step 2 of 2: Biotin synthase, gene bioB (PA14_06500), UniProt Q02TR6, EC 2.8.1.6
  (4R,5S)-dethiobiotin + (sulfur carrier)-SH + 2 reduced [2Fe-2S]-[ferredoxin] + 2 S-adenosyl-L-methionine = (sulfur carrier)-H + biotin + 2 5'-deoxyadenosine + 2 L-methionine + 2 oxidized [2Fe-2S]-[ferredoxin] [RHEA:22060]
  Cofactors: [4Fe-4S] cluster, [2Fe-2S] cluster
  Evidence for the pathway: by sequence model

Pathway: biotin biosynthesis (cofactor biosynthesis) in Pseudomonas aeruginosa (strain UCBPP-PA14).
